Organism: Rattus norvegicus
Source: CORUM 5.0

Subunits:
1. Cul2
2. Elob
3. Eloc
4. Med8
5. Rbx1

Complex: Ubiquitin E3 ligase (Med8, Tceb1, Tceb2, Cul2, Rbx1)